ARHGEF40: innate immunity interactions
Curated in InnateDB. Organism: Homo sapiens.

APP interacts with ARHGEF40 (physical association). protein array, PMID 21832049